Pathway: CDP-diacylglycerol biosynthesis
Organism: Actinobacillus pleuropneumoniae serotype 5b (strain L20)

Class: Phospholipid metabolism

Sub-pathway: CDP-diacylglycerol from sn-glycerol 3-phosphate
Step 1 of 3: Glycerol-3-phosphate acyltransferase, gene plsB (APL_1107), UniProt A3N1B3, EC 2.3.1.15
  sn-glycerol 3-phosphate + an acyl-CoA = a 1-acyl-sn-glycero-3-phosphate + CoA [RHEA:15325]
  Location: Cell inner membrane; Peripheral membrane protein; Cytoplasmic side
  Evidence for the pathway: by sequence model
